Pathway: L-arginine biosynthesis
Organism: Cenarchaeum symbiosum (strain A)

Class: Amino-acid biosynthesis

Member: Putative [LysW]-L-2-aminoadipate/[LysW]-L-glutamate phosphate reductase, gene lysY (CENSYa_1203), UniProt A0RWW0, EC 1.2.1.103, 1.2.1.106
  [amino-group carrier protein]-C-terminal-N-(1-carboxy-5-oxopentan-1-yl)-L-glutamine + phosphate + NADP(+) = [amino-group carrier protein]-C-terminal-N-(1-carboxy-5-phosphooxy-5-oxopentan-1-yl)-L-glutamine + NADPH + H(+) [RHEA:41948]
  [amino-group carrier protein]-C-terminal-gamma-(L-glutamyl-5-semialdehyde)-L-glutamate + phosphate + NADP(+) = [amino-group carrier protein]-C-terminal-gamma-(5-phospho-L-glutamyl)-L-glutamate + NADPH + H(+) [RHEA:52668]
  Location: Cytoplasm
  Evidence for the pathway: by sequence model
Member: Putative [LysW]-aminoadipate/[LysW]-glutamate kinase, gene lysZ (CENSYa_1204), UniProt A0RWW1, EC 2.7.2.17, 2.7.2.19
  [amino-group carrier protein]-C-terminal-N-(1,4-dicarboxybutan-1-yl)-L-glutamine + ATP = [amino-group carrier protein]-C-terminal-N-(1-carboxy-5-phosphooxy-5-oxopentan-1-yl)-L-glutamine + ADP [RHEA:41944]
  [amino-group carrier protein]-C-terminal-gamma-(L-glutamyl)-L-glutamate + ATP = [amino-group carrier protein]-C-terminal-gamma-(5-phospho-L-glutamyl)-L-glutamate + ADP [RHEA:52632]
  Location: Cytoplasm
  Evidence for the pathway: by sequence model

Sub-pathway: L-arginine from L-ornithine and carbamoyl phosphate
Step 1 of 3: Ornithine carbamoyltransferase, gene argF (CENSYa_0330), UniProt A0RUE9, EC 2.1.3.3
  carbamoyl phosphate + L-ornithine = L-citrulline + phosphate + H(+) [RHEA:19513]
  Location: Cytoplasm
  Function: Reversibly catalyzes the transfer of the carbamoyl group from carbamoyl phosphate (CP) to the N(epsilon) atom of ornithine (ORN) to produce L-citrulline.
  Evidence for the pathway: by sequence model
